Complex: PANoptosome
Species: Homo sapiens
Database: CORUM
Description: The PANoptosome collectively activates pyroptosis, apoptosis, and necroptosis to circumvent pathogen-mediated inhibition of individual death pathways.
Functions: pattern recognition receptor signaling pathway; defense response to bacterium; regulation of apoptotic process; regulation of programmed cell death; innate immune response; regulation of inflammatory response; defense response to virus; canonical inflammasome complex
Cell line: HEK293T cells
Purification: coimmunoprecipitation
Reference: PMID 32547960

Subunits (7):
- NLRP3 (NLR family pyrin domain containing 3): NACHT, LRR and PYD domains-containing protein 3
- CASP8 (caspase 8): Caspase-8
- RIPK3 (receptor interacting serine/threonine kinase 3): Receptor-interacting serine/threonine-protein kinase 3
- ZBP1 (Z-DNA binding protein 1): Z-DNA-binding protein 1
- FADD (Fas associated via death domain): FAS-associated death domain protein
- PYCARD (PYD and CARD domain containing): Apoptosis-associated speck-like protein containing a CARD
- RIPK1 (receptor interacting serine/threonine kinase 1): Receptor-interacting serine/threonine-protein kinase 1
